CHCHD2 (coiled-coil-helix-coiled-coil-helix domain containing 2)
Signalling relations curated in SPIKE. Organism: Homo sapiens.

Interacts with: EXOC5 (IP) [PMID 16713569]